Organism: Homo sapiens
Assembly: Heterotetramer

Components:
1. GRIK1 (Glutamate receptor ionotropic, kainate 1, UniProt P39086), 1 copy
2. GRIK2 (Glutamate receptor ionotropic, kainate 2, UniProt Q13002), 1 copy
3. GRIK3 (Glutamate receptor ionotropic, kainate 3, UniProt Q13003), 1 copy
4. GRIK5 (Glutamate receptor ionotropic, kainate 5, UniProt Q16478), 1 copy

Reactome: R-HSA-450205
Evidence: biological system reconstruction evidence based on orthology evidence used in manual assertion (ECO:0005544)
References: PMID 34706237

Complex: GLUK1-GLUK2-GLUK3-GLUK5 glutamate ionotropic kainate-type receptor complex
Complex Portal accession: CPX-8556
Also called: GRIK1/2/3/5 receptor complex; GluK1/K2/K3/K5 receptor complex; KAR receptor complex; Glutamate receptor complex

An ionotropic glutamate receptor which localizes either post-synaptically to drive synaptic depolarization or pre-synaptically to regulate neurotransmitter release. Belonging to the kainate-type glutamate receptors (KARs) sub-family, GluKs are ligand-gated cation channels activated by the neurotransmitter l-glutamate. GluKs play complex roles in neural development and CNS function.

Properties: Binding to L-glutamate results in a conformational change which leads to the opening of the cation channel. This causes the conversion of a chemical signal into an electrical impulse and an influx of calcium and sodium ions, leading to membrane depolarization. The receptor then desensitizes rapidly and enters a transient inactive state, characterized by the presence of the bound agonist. GLUK5 is an obligate heterotetramer which requires GLUKs1-3 to reach the neuronal surface. Possible GluK1/K2/K3/K5 tetramer formations include: GluK3/K1/K2/K5, GluK1/K3/K2/K5, GluK3/K2/K1/K5, GluK2/K1/K3/K5 and GluK5/K3/K1/K2.

Gene Ontology: kainate selective glutamate receptor complex (GO:0032983); glutamate receptor signaling pathway (GO:0007215); glutamate binding (GO:0016595); glutamatergic synapse (GO:0098978); kainate selective glutamate receptor activity (GO:0015277)